MNXR203006: reaction in the MetaNetX namespace

Reaction: 2 Fe(II)-[cytochrome c] + hexanal = 2 Fe(III)-[cytochrome c] + hexan-1-ol
Not balanced or not checked.
Compounds:
- Fe(II)-[cytochrome c] (MNXM1090057; rheaG:10350)
- hexanal (MNXM8718; chebi:88528), C6H12O, charge 0, SMILES CCCCCC=O
- Fe(III)-[cytochrome c] (MNXM1090881; rheaG:14399)
- hexan-1-ol (MNXM18358; chebi:87393), C6H14O, charge 0, SMILES CCCCCCO

The same reaction in each source database:
- Rhea 79331: hexan-1-ol + 2 Fe(III)-[cytochrome c] = hexanal + 2 Fe(II)-[cytochrome c] + 2 H(+)
